Reaction: 4 S-adenosyl-L-homocysteine + 4 H(+) + N6-dimethyladenine1518/N6-dimethyladenine1519in 16S rRNA = 4 S-adenosyl-L-methionine + a poly(A) tail
Mass and charge balanced.
Compounds:
- S-adenosyl-L-homocysteine (MNXM1102167; chebi:57856), C14H20N6O5S, charge 0, SMILES NC1=NC=NC2=C1N=CN2[C@@H]1O[C@H](CSCC[C@H]([NH3+])C(=O)[O-])[C@@H](O)[C@H]1O
- H(+) (MNXM1; mnx:PROTON), H, charge 1, SMILES [H+]
- N6-dimethyladenine1518/N6-dimethyladenine1519in 16S rRNA (MNXM728309; metacycM:16S-rRNA-N6-dimethyladenine1518-1519), C24H30N10O16P3*2, charge -3, SMILES [*]OP(=O)([O-])OC[C@H]1O[C@@H](N2C=NC3=C(N(C)C)N=CN=C32)[C@H](O)[C@@H]1OP(=O)([O-])OC[C@H]1O[C@@H](N2C=NC3=C(N(C)C)N=CN=C32)[C@H](O)[C@@H]1OP(=O)([O-])O[*]
- S-adenosyl-L-methionine (MNXM1363767; chebi:59789), C15H23N6O5S, charge 1, SMILES C[S+](CC[C@H]([NH3+])C(=O)[O-])C[C@H]1O[C@@H](N2C=NC3=C2N=CN=C3N)[C@H](O)[C@@H]1O
- a poly(A) tail (MNXM728305; metacycM:Poly-A-Tails), C20H22N10O16P3*2, charge -3, SMILES [*]OP(=O)([O-])OC[C@H]1O[C@@H](N2C=NC3=C2N=CN=C3N)[C@H](O)[C@@H]1OP(=O)([O-])OC[C@H]1O[C@@H](N2C=NC3=C2N=CN=C3N)[C@H](O)[C@@H]1OP(=O)([O-])O[*]

The same reaction in each source database:
- MetaCyc: 4 S-adenosyl-L-methionine + adenine1518/adenine1519 in 16S rRNA => N6-dimethyladenine1518/N6-dimethyladenine1519in 16S rRNA + 4 S-adenosyl-L-homocysteine + 4 H+
- MetaCyc: 4 S-adenosyl-L-methionine + an adenine1779/adenine1780 in 18S rRNA => an N6-dimethyladenine1779/N6-dimethyladenine1780 in 18S rRNA + 4 S-adenosyl-L-homocysteine + 4 H+

Names: 16S rRNA (adenine(1518)-N(6)/adenine(1519)-N(6))-dimethyltransferase; 18S rRNA (adenine(1779)-N(6)/adenine(1780)-N(6))-dimethyltransferase
EC numbers: 2.1.1.182 (16S rRNA (adenine(1518)-N(6)/adenine(1519)-N(6))-dimethyltransferase); 2.1.1.183 (18S rRNA (adenine(1779)-N(6)/adenine(1780)-N(6))-dimethyltransferase)
Source identifiers: MetaCyc RXN-11633, MetaCyc RXN-11634
MetaNetX MNXR117057
